Type: protein
Organism: Homo sapiens

Curated causal relations that act on it:
- DGC (complex: DTNB, DMD, LAMA2, NOS1, CAV3, SGCG, SNTA1, SNTB2, SNTB1, DAG1, SGCB, SGCA, SGCD, SNTG1, SNTG2, DTNA) up-regulates the activity of [this protein] by binding.
  Evidence (PMID 11470830; Homo sapiens, brain): In brain, dystroglycan and dystrophin are expressed on neurons and astrocytes, and some muscular dystrophies cause cognitive dysfunction. Our data indicate that dystroglycan is a physiological ligand for neurexins and that neurexins' tightly regulated interaction could mediate cell adhesion between brain cells. these results suggest that α- and β-neurexins represent ligands for dystroglycan via interactions of their LNS domains, analogous to interaction of the LNS-domain in laminin, agrin, and perlecan with dystroglycan.
- NLGN1 (Neuroligin-1) up-regulates the activity of [this protein] by binding.
  Evidence (PMID 18923512; Homo sapiens, neuron; brain): Pre- and postsynaptic plasma membranes are always precisely aligned, and are separated by a synaptic cleft of ~20 nm. The cleft contains an undefined proteinaceous material in the middle, and is presumably bridged by synaptic cell-adhesion molecules such as Nrxns and Nlgns that align the pre- and postsynaptic elements and mediate trans-synaptic signaling. Nlgns bind to both alpha- and beta-Nrxns with nanomolar affinities; binding involves the sixth LNS-domain of alpha-Nrxns which corresponds to the only LNS-domain of beta-Nrxns52. The binding affinities differ characteristically between various pairs of Nlgns and Nrxns, and are controlled by alternative splicing of both Nrxns and Nlgns (Figure 1c)
- NLGN2 (Neuroligin-2) up-regulates the activity of [this protein] by binding.
  Evidence (PMID 18923512; Homo sapiens, neuron; brain): Pre- and postsynaptic plasma membranes are always precisely aligned, and are separated by a synaptic cleft of ~20 nm. The cleft contains an undefined proteinaceous material in the middle, and is presumably bridged by synaptic cell-adhesion molecules such as Nrxns and Nlgns that align the pre- and postsynaptic elements and mediate trans-synaptic signaling. Nlgns bind to both alpha- and beta-Nrxns with nanomolar affinities; binding involves the sixth LNS-domain of alpha-Nrxns which corresponds to the only LNS-domain of beta-Nrxns52. The binding affinities differ characteristically between various pairs of Nlgns and Nrxns, and are controlled by alternative splicing of both Nrxns and Nlgns (Figure 1c)
- NLGN3 (Neuroligin-3) up-regulates the activity of [this protein] by binding.
  Evidence (PMID 18923512; Homo sapiens, neuron; brain): Pre- and postsynaptic plasma membranes are always precisely aligned, and are separated by a synaptic cleft of ~20 nm. The cleft contains an undefined proteinaceous material in the middle, and is presumably bridged by synaptic cell-adhesion molecules such as Nrxns and Nlgns that align the pre- and postsynaptic elements and mediate trans-synaptic signaling. Nlgns bind to both alpha- and beta-Nrxns with nanomolar affinities; binding involves the sixth LNS-domain of alpha-Nrxns which corresponds to the only LNS-domain of beta-Nrxns52. The binding affinities differ characteristically between various pairs of Nlgns and Nrxns, and are controlled by alternative splicing of both Nrxns and Nlgns (Figure 1c)
- NLGN4X (Neuroligin-4, X-linked) up-regulates the activity of [this protein] by binding.
  Evidence (PMID 18923512; Homo sapiens, neuron; brain): Pre- and postsynaptic plasma membranes are always precisely aligned, and are separated by a synaptic cleft of ~20 nm. The cleft contains an undefined proteinaceous material in the middle, and is presumably bridged by synaptic cell-adhesion molecules such as Nrxns and Nlgns that align the pre- and postsynaptic elements and mediate trans-synaptic signaling. Nlgns bind to both alpha- and beta-Nrxns with nanomolar affinities; binding involves the sixth LNS-domain of alpha-Nrxns which corresponds to the only LNS-domain of beta-Nrxns52. The binding affinities differ characteristically between various pairs of Nlgns and Nrxns, and are controlled by alternative splicing of both Nrxns and Nlgns (Figure 1c)
- NLGN4Y (Neuroligin-4, Y-linked) up-regulates the activity of [this protein] by binding.
  Evidence (PMID 18923512; Homo sapiens, neuron; brain): Pre- and postsynaptic plasma membranes are always precisely aligned, and are separated by a synaptic cleft of ~20 nm. The cleft contains an undefined proteinaceous material in the middle, and is presumably bridged by synaptic cell-adhesion molecules such as Nrxns and Nlgns that align the pre- and postsynaptic elements and mediate trans-synaptic signaling. Nlgns bind to both alpha- and beta-Nrxns with nanomolar affinities; binding involves the sixth LNS-domain of alpha-Nrxns which corresponds to the only LNS-domain of beta-Nrxns52. The binding affinities differ characteristically between various pairs of Nlgns and Nrxns, and are controlled by alternative splicing of both Nrxns and Nlgns (Figure 1c)
- NXPH1 (Neurexophilin-1) up-regulates [this protein] by binding.
  Evidence (PMID 9856994; Homo sapiens, neuron): Purification of neurexin ialpha revealed that it is tightly complexed to a secreted glycoprotein called neurexophilin 1

Regulated entity: NRXN1
Identifier: P58400
Protein name: Neurexin-1-beta